MNXR105019: UDP-2-acetamido-2-deoxy-alpha-D-ribo-hexopyranos-3-ulose 3-aminotransferase

Reaction: 2-oxoglutarate (MNXM1368744) + UDP-2-N-acetylglucose-2,3-diamine (MNXM148532) = UDP-2-acetamido-2-deoxy-alpha-D-ribo-hexopyranos-3-ulose (MNXM148531) + L-glutamate (MNXM741173)
Not balanced or not checked.
Compounds:
- 2-oxoglutarate (MNXM1368744; chebi:16810), C5H4O5, charge -2, SMILES O=C([O-])CCC(=O)C(=O)[O-]
- UDP-2-N-acetylglucose-2,3-diamine (MNXM148532; biggM:uacgnn)
- UDP-2-acetamido-2-deoxy-alpha-D-ribo-hexopyranos-3-ulose (MNXM148531; biggM:uacgamo)
- L-glutamate (MNXM741173; chebi:29985), C5H8NO4, charge -1, SMILES [NH3+][C@@H](CCC(=O)[O-])C(=O)[O-]

The same reaction in each source database:
- BiGG UACGAMOAT (UDP-2-acetamido-2-deoxy-alpha-D-ribo-hexopyranos-3-ulose 3-aminotransferase): 2-Oxoglutarate + UDP-2-N-acetylglucose-2,3-diamine = L-Glutamate + UDP-2-acetamido-2-deoxy-alpha-D-ribo-hexopyranos-3-ulose
